Type: protein
Organism: Homo sapiens

Curated causal relations that act on it:
- ATF2 (Cyclic AMP-dependent transcription factor ATF-2) increases the expression of [this protein] by transcriptional regulation (indirect).
  Evidence (PMID 21699754; Homo sapiens, ARPE-19 cell): Our results identified the core promoter region in the hST3Gal V promoter and for the first time demonstrated that ATF2 binding to the CREB/ATF binding site at -143 is essential for transcriptional activation of hST3Gal V in VPA-induced ARPE-19 cells.

Regulated entity: ST3GAL5
Identifier: Q9UNP4
Protein name: Lactosylceramide alpha-2,3-sialyltransferase